Candidate Homo sapiens genes, from OCR of the figure and alias matching: XPC, ERCC1, XPA, REV1, POLN, POLK

Caption: Current model for replication-independent ICL repair. If an ICL occurs in nonreplicating cells, it may be recognized by interfering with transcription or because it induces helix distortion, which is recognized by the nucleotide excision repair pathway. This could trigger recruitment of downstream NER factors including XPF-ERCC1. Incisions around the lesion on one strand of DNA unhook the lesion from that strand. Translesion polymerases can bypass the ICL and fill the gap with new DNA synthesis. This is sufficient to restore double-strand DNA that is free of interstrand cross-links.
Paper: Advances in Understanding the Complex Mechanisms of DNA Interstrand Cross-Link Repair. Cheryl Clauson, et al. Cold Spring Harb Perspect Biol. 2013 Oct;5(10):a012732. PMC4123742, F3
Pathway figure: Current model for replication-independent ICL repair
